Ortholog: dTDP-3-amino-3,6-dideoxy-alpha-D-glucopyranose transaminase
KEGG ortholog K19854
Symbol: tylB
EC: 2.6.1.89

## Reactions catalysed
- dTDP-3-oxo-6-deoxy-D-glucose + L-Glutamate <=> dTDP-3-amino-3,6-dideoxy-D-glucose + 2-Oxoglutarate (R06423)

## Pathways
- Polyketide sugar unit biosynthesis (map00523)
- Metabolic pathways (map01100)
- Biosynthesis of secondary metabolites (map01110)
- Biosynthesis of nucleotide sugars (map01250)

## Modules
- dTDP-D-mycaminose biosynthesis (M00796)

## Functional classification
- Enzymes > 2. Transferases > 2.6  Transferring nitrogenous groups > 2.6.1  Transaminases > 2.6.1.89  dTDP-3-amino-3,6-dideoxy-alpha-D-glucopyranose transaminase

## References
- Melancon CE 3rd et al. Characterization of TDP-4-keto-6-deoxy-D-glucose-3,4-ketoisomerase from the D-mycaminose biosynthetic pathway of Streptomyces fradiae: in vitro activity and substrate specificity studies. Biochemistry 46:577-90 (2007) doi:10.1021/bi061907y
- Karray F et al. Organization of the biosynthetic gene cluster for the macrolide antibiotic spiramycin in Streptomyces ambofaciens. Microbiology 153:4111-22 (2007) doi:10.1099/mic.0.2007/009746-0
- Merson-Davies LA and Cundliffe E. Analysis of five tylosin biosynthetic genes from the tyllBA region of the Streptomyces fradiae genome. Mol Microbiol 13:349-55 (1994) PMID:7984112
